G6pc1 (MGI:MGI:95607)
GO-CAM causal activity model. Organism: Mus musculus.

Annotated activities:
- G6pc1 has glucose-6-phosphatase activity; occurs in liver [PMID 10625614, PMID 8640227]
- G6pc1 has glucose-6-phosphatase activity; occurs in metanephros [PMID 8640227]
- G6pc1 has glucose-6-phosphatase activity [PMID 15661744]
- G6pc1 acts causally upstream of or within steroid metabolic process (occurs in liver) [PMID 17588937]
- G6pc1 acts causally upstream of or within glycogen catabolic process (occurs in liver) [PMID 10625614]
- G6pc1 acts causally upstream of or within glucose-6-phosphate transport (occurs in liver) [PMID 10625614, PMID 8640227]
- G6pc1 acts causally upstream of or within cholesterol homeostasis [PMID 8640227]
- G6pc1 acts causally upstream of or within triglyceride metabolic process [PMID 8640227]
- G6pc1 acts causally upstream of or within glucose 6-phosphate metabolic process (occurs in metanephros) [PMID 8640227]
- G6pc1 acts causally upstream of or within glycogen catabolic process (occurs in metanephros) [PMID 10625614]
- G6pc1 acts causally upstream of or within urate metabolic process [PMID 8640227]
- G6pc1 acts causally upstream of or within glucose-6-phosphate transport (occurs in metanephros) [PMID 8640227]
- G6pc1 acts causally upstream of or within glucose homeostasis [PMID 10625614]
- G6pc1 acts causally upstream of or within glycogen metabolic process [PMID 8640227]
- G6pc1 acts causally upstream of or within regulation of gene expression (occurs in liver) [PMID 17588937]
- G6pc1 acts causally upstream of or within glucose 6-phosphate metabolic process (occurs in liver) [PMID 8640227]
- G6pc1 acts causally upstream of or within triglyceride metabolic process (occurs in plasma) [PMID 10625614]
- G6pc1 acts causally upstream of or within multicellular organism growth [PMID 8640227]
- G6pc1 has phosphotransferase activity, alcohol group as acceptor [PMID 8407995]
Other statements:
- G6pc1 (located in endoplasmic reticulum (part of liver)) [PMID 10787428]